Automatic matches of the figure's words to Homo sapiens gene names (unchecked): CYP2E1, PRX, KEAP1

Caption: Antioxidant roles of Prx I, Prx III, and Srx in ethanol-fed mouse liver. EtOH feeding increases the abundance of CYP2E1 in the ER. A large proportion of Prx I is present at the cytosolic side of the ER membrane, where CYP2E1 is located. Prx I is therefore preferentially engaged in the reduction of ROS produced by CYP2E1 and becomes hyperoxidized. Reactivation of such hyperoxidized Prx I requires the action of Srx, the expression of which is greatly increased via an Nrf2- and antioxidant regulatory element (ARE)-dependent pathway in the livers of ethanol-fed mice. Ethanol feeding also increases the abundance of CYP2E1 and the production of ROS in mitochondria, likely resulting in hyperoxidation of Prx III that is reversed in part by translocation of Srx from the cytosol into mitochondria.
Paper: Peroxiredoxin Functions as a Peroxidase and a Regulator and Sensor of Local Peroxides. Sue Goo Rhee, et al. J Biol Chem. 2012 Feb 10;287(7):4403-4410. PMC3281607, F2
Pathway figure: Antioxidant roles of Prx I, Prx III, and Srx in ethanol-fed mouse liver
